Left side:
- a medium-chain (3R)-hydroxyacyl-CoA [medium-chain (R)-3-hydroxyacyl-CoA(4−)]: CHEBI:229603; formula C24H35N7O18P3SR, charge -4; SMILES *[C@@H](O)CC(=O)SCCNC(=O)CCNC(=O)[C@H](O)C(C)(C)COP(=O)([O-])OP(=O)([O-])OC[C@H]1O[C@@H](n2cnc3c(N)ncnc32)[C@H](O)[C@@H]1OP(=O)([O-])[O-]
- NAD(+) [NAD(1−)]: CHEBI:57540; formula C21H26N7O14P2, charge -1; SMILES NC(=O)c1ccc[n+]([C@@H]2O[C@H](COP(=O)([O-])OP(=O)([O-])OC[C@H]3O[C@@H](n4cnc5c(N)ncnc54)[C@H](O)[C@@H]3O)[C@@H](O)[C@H]2O)c1
Right side:
- a medium-chain 3-oxoacyl-CoA [medium-chain 3-oxoacyl-CoA(4−)]: CHEBI:229604; formula C24H33N7O18P3SR, charge -4; SMILES *C(=O)CC(=O)SCCNC(=O)CCNC(=O)[C@H](O)C(C)(C)COP(=O)([O-])OP(=O)([O-])OC[C@H]1O[C@@H](n2cnc3c(N)ncnc32)[C@H](O)[C@@H]1OP(=O)([O-])[O-]
- NADH [NADH(2−)]: CHEBI:57945; formula C21H27N7O14P2, charge -2; SMILES NC(=O)C1=CN([C@@H]2O[C@H](COP(=O)([O-])OP(=O)([O-])OC[C@H]3O[C@@H](n4cnc5c(N)ncnc54)[C@H](O)[C@@H]3O)[C@@H](O)[C@H]2O)C=CC1
- H(+) [hydron]: CHEBI:15378; formula H, charge 1; SMILES [H+]
Reaction SMILES (left to right): *[C@@H](O)CC(=O)SCCNC(=O)CCNC(=O)[C@H](O)C(C)(C)COP(=O)([O-])OP(=O)([O-])OC[C@H]1O[C@@H](N2C=NC3=C2N=CN=C3N)[C@H](O)[C@@H]1OP(=O)([O-])[O-].NC(=O)C1=CC=C[N+]([C@@H]2O[C@H](COP(=O)([O-])OP(=O)([O-])OC[C@H]3O[C@@H](N4C=NC5=C4N=CN=C5N)[C@H](O)[C@@H]3O)[C@@H](O)[C@H]2O)=C1>>*C(=O)CC(=O)SCCNC(=O)CCNC(=O)[C@H](O)C(C)(C)COP(=O)([O-])OP(=O)([O-])OC[C@H]1O[C@@H](N2C=NC3=C2N=CN=C3N)[C@H](O)[C@@H]1OP(=O)([O-])[O-].NC(=O)C1=CN([C@@H]2O[C@H](COP(=O)([O-])OP(=O)([O-])OC[C@H]3O[C@@H](N4C=NC5=C4N=CN=C5N)[C@H](O)[C@@H]3O)[C@@H](O)[C@H]2O)C=CC1.[H+]
Status: approved, chemically balanced.

Enzymes curated in Swiss-Prot (3 proteins, 3 organisms):
- Homo sapiens (Human): HSD17B4, Peroxisomal multifunctional enzyme type 2 (P51659; physiological direction left-to-right; experimental; PMID:10671535, PMID:9089413)
- Mus musculus (Mouse): Hsd17b4, Peroxisomal multifunctional enzyme type 2 (P51660; physiological direction left-to-right; by similarity)
- Rattus norvegicus (Rat): Hsd17b4, Peroxisomal multifunctional enzyme type 2 (P97852; physiological direction left-to-right; by similarity)

These participants make up RHEA:78875: a medium-chain (3R)-hydroxyacyl-CoA + NAD(+) = a medium-chain 3-oxoacyl-CoA + NADH + H(+)
Gene Ontology function: GO:0106386 (3R)-3-hydroxyacyl-CoA dehydrogenase (NAD+) activity
Comment: Parent reaction
Specific form of: a (3R)-3-hydroxyacyl-CoA + NAD(+) = a 3-oxoacyl-CoA + NADH + H(+) (RHEA:32711)
General form of 3 reaction(s):
- (3R)-hydroxyoctanoyl-CoA + NAD(+) = 3-oxooctanoyl-CoA + NADH + H(+) (RHEA:40191)
- (3R)-3-hydroxydecanoyl-CoA + NAD(+) = 3-oxodecanoyl-CoA + NADH + H(+) (RHEA:45832)
- (3R)-3-hydroxydodecanoyl-CoA + NAD(+) = 3-oxododecanoyl-CoA + NADH + H(+) (RHEA:78671)
